YLR177W (SGD:S000004167)
GO-CAM causal activity model. Organism: Saccharomyces cerevisiae S288C.

Annotated activities:
- YLR177W has no recorded molecular function [no data found: GO_REF:0000015]
- YLR177W has no recorded biological process [no data found: GO_REF:0000015]
Other statements:
- YLR177W (located in cytoplasm) [high throughput direct assay: PMID 14562095]